Pathway figure: Molecular mechanisms linking ciliogenesis and cell cycle regulation
Paper: Current topics of functional links between primary cilia and cell cycle. Ichiro Izawa, et al. Cilia. 2015;4:12. PMC4696186, Fig. 2
Automatic matches of the figure's words to Homo sapiens gene names (unchecked): OFD1, KIF24, CEP290, TTBK2, MARK4, DAP, NDE1, NEK1, KIF2A, HDAC6, NEK2, PLK1, INPP5E

Caption: Molecular mechanisms linking ciliogenesis and cell cycle regulation. Recent findings to uncover the molecular link between the individual step (a–g) of ciliogenesis and cell cycle are depicted. Red letters indicate kinases and blue letters indicate molecules related to ubiquitin–proteasome pathway or autophagy
